Organisms with evidence: Cupriavidus sp. PS12, Cupriavidus sp. WS, Rhodococcus jostii RHA1, Pseudomonas nitroreducens
Source: MetaCyc
The source copy stores no step order; order and directions below are inferred from shared metabolites.

Steps:
1. biphenyl + oxygen + NADH + H+ => cis-3-phenylcyclohexa-3,5-diene-1,2-diol + NAD+ (EC 1.14.12.18)
   enzyme: biphenyl 2,3-dioxygenase, gene not recorded (protein ethylbenzene dioxygenase, ferredoxin component + ethylbenzene dioxygenase beta subunit + ethylbenzene dioxygenase alpha subunit)
   enzyme: biphenyl dioxygenase [Cupriavidus sp. PS12], encoded by tecA2 (O24677) + tecA1 (O24676) + tecA3 (O24678) + tecA4 (O24679)
   enzyme: biphenyl 2,3-dioxygenase [Cupriavidus sp. WS], encoded by bphA4 (A0A097SRE8) + bphA3 (A0A097SRF0) + bphA1 (A0A097SRH9) + bphA2 (A0A097SRF7)
   enzyme: biphenyl 2,3-dioxygenase [Rhodococcus jostii], encoded by etbAa2, etbAb2, etbAc, etbAb1, etbAa1, bphAa, bphAb, bphAd, bphAc
2. cis-3-phenylcyclohexa-3,5-diene-1,2-diol + NAD+ => biphenyl-2,3-diol + NADH + H+ (EC 1.3.1.56)
   enzyme: cis-3-phenylcyclohexa-3,5-diene-1,2-diol dehydrogenase, gene not recorded
   enzyme: cis-2,3-dihydrobiphenyl-2,3-diol dehydrogenase, gene not recorded
   enzyme: cis-3-phenylcyclohexa-3,5-diene-1,2-diol dehydrogenase [Cupriavidus sp. WS], encoded by bphB (A0A097SRI2)
   enzyme: cis-3-phenylcyclohexa-3,5-diene-1,2-diol dehydrogenase [Rhodococcus jostii], encoded by bphB2, bphB1
3. oxygen + biphenyl-2,3-diol => 2-hydroxy-6-oxo-6-phenylhexa-2,4-dienoate + H+ (EC 1.13.11.39)
   enzyme: 2,3-dihydroxybiphenyl 1,2-dioxygenase [Rhodococcus jostii], encoded by bphC1 (Q0S034)
   enzyme: biphenyl-2,3-diol 1,2-dioxygenase [Cupriavidus sp. WS], encoded by bphC (A0A097SRG2)
   enzyme: 2,3-dihydroxybiphenyl-1,2-dioxygenase [Pseudomonas nitroreducens], encoded by hbpC (O06646)
4. 2-hydroxy-6-oxo-6-phenylhexa-2,4-dienoate => 2,6-dioxo-6-phenylhexa-3-enoate (spontaneous)
5. 2,6-dioxo-6-phenylhexa-3-enoate + H2O => (2Z)-2-hydroxypenta-2,4-dienoate + benzoate + H+ (EC 3.7.1.8)
   enzyme: 2-hydroxy-6-oxo-6-phenyl-2,4-hexadienoate hydrolase [Pseudomonas nitroreducens], encoded by hbpD (O06648)
   enzyme: 2-hydroxy-6-oxo-6-phenylhexa-2,4-dienoate hydrolase [Rhodococcus jostii], encoded by bphD (Q75WN8)

Genes (25): tecA2, tecA1, tecA3, tecA4, bphA4, bphA3, bphA1, bphA2, etbAa2, etbAb2, etbAc, etbAb1, etbAa1, bphAa, bphAb, bphAd, bphAc, bphB, bphB2, bphB1, bphC1, bphC, hbpC, hbpD, bphD

Pathway name: biphenyl degradation

Identifier: PWY5F9-12
Pathway class: Aromatic Compound Degradation
Expected taxonomic range: Bacteria
Key reactions: biphenyl 2,3-dioxygenase
